# bromodomain-containing factor 1
KEGG ortholog K11684
Symbol: BDF1

Functional classification:
  KEGG Orthology (KO) > Brite Hierarchies > Protein families: genetic information processing > Chromosome and associated proteins
  Chromosome and associated proteins > Eukaryotic type > Chromatin remodeling factors > SWR1 complex

Genes in model organisms:
  Saccharomyces cerevisiae (budding yeast): BDF2, BDF1
  Schizosaccharomyces pombe (fission yeast): bdf1, bdf2

References:
  Matangkasombut O and Buratowski S. Different sensitivities of bromodomain factors 1 and 2 to histone H4 acetylation. Mol Cell 11:353-63 (2003) PMID:12620224
